Pth1r (MGI:MGI:97801)
GO-CAM causal activity model. Organism: Mus musculus.

Annotated activities:
- Pth1r acts causally upstream of or within positive regulation of cell population proliferation [PMID 16476422]
- Pth1r acts causally upstream of or within cell maturation (occurs in tibia; results in maturation of hypertrophic chondrocyte) [PMID 12194850]
- Pth1r acts causally upstream of or within chondrocyte differentiation (occurs in tibia; results in acquisition of features of hypertrophic chondrocyte) [PMID 16476422]
- Pth1r acts causally upstream of or within bone mineralization [PMID 9832460]
- Pth1r acts causally upstream of or within osteoblast development (occurs in tibia; results in development of osteoblast) [PMID 9832460]
- Pth1r acts causally upstream of or within cell maturation (occurs in tibia cartilage condensation; results in maturation of hypertrophic chondrocyte) [PMID 12194850]
- Pth1r acts causally upstream of or within chondrocyte differentiation (occurs in tibia; results in acquisition of features of chondrocyte) [PMID 9832460]
- Pth1r acts causally upstream of or within skeletal system development [PMID 11606467]
- Pth1r acts causally upstream of or within negative regulation of cell population proliferation [PMID 12194850]
- Pth1r acts causally upstream of or within adenylate cyclase-activating G protein-coupled receptor signaling pathway (occurs in cranium) [PMID 9832460]
- Pth1r acts causally upstream of or within intracellular calcium ion homeostasis (occurs in cranium) [PMID 9832460]
- Pth1r acts causally upstream of or within bone resorption [PMID 9832460]
- Pth1r acts causally upstream of or within ossification [PMID 12194850]
- Pth1r acts causally upstream of or within phospholipase C-activating G protein-coupled receptor signaling pathway (occurs in renal tubule) [PMID 12194850]
- Pth1r has parathyroid hormone receptor activity [PMID 11606467]
- Pth1r has parathyroid hormone receptor activity; occurs in cranium [PMID 9832460]
Other statements:
- Pth1r (located in intracellular anatomical structure (part of chondrocyte; part of tibia)) [PMID 8895385]